Biosynthesis of unsaturated fatty acids (SABIO-RK pathway)
Class: Lipid Metabolism

1. O2 + Reduced acceptor + Stearoyl-[acyl-carrier protein] <-> 2 H2O + Acceptor + Oleoyl-[acyl-carrier protein]
2. O2 + Linoleoyl-CoA + Reduced acceptor <-> 2 H2O + gamma-Linolenoyl-CoA + Acceptor
3. H2O + Stearoyl-CoA <-> Coenzyme A + Stearate
   palmitoyl-CoA hydrolase (EC 3.1.2.2): Homo sapiens ACOT2 (P49753), ACOT1 (Q86TX2), THEM5 (Q8N1Q8); Mus musculus Acot1 (O55137), Acot5 (Q6Q2Z6), Acot3 (Q9QYR7); Rhodotorula aurantiaca
   acyl-CoA hydrolase (EC 3.1.2.20): Homo sapiens ACOT13 (Q9NPJ3)
   palmitoyl[protein] hydrolase (EC 3.1.2.22): Bos taurus PPT1 (P45478)
4. 2 H+ + O2 + 2 Ferrocytochrome b5 + Stearoyl-CoA <-> H2O + Oleoyl-CoA + 2 Ferricytochrome b5
5. H2O + Lignoceroyl-CoA <-> Coenzyme A + Lignoceric acid
   palmitoyl-CoA hydrolase (EC 3.1.2.2): Mus musculus Acot3 (Q9QYR7)
6. H2O + Palmitoyl-CoA <-> Coenzyme A + Palmitate
   palmitoyl-CoA hydrolase (EC 3.1.2.2): Cricetulus griseus; Homo sapiens ACOT7 (O00154), ACOT2 (P49753), THEM4 (Q5T1C6), ACOT1 (Q86TX2), THEM5 (Q8N1Q8); Mus musculus Acot1 (O55137), Acot5 (Q6Q2Z6), Acot7 (Q91V12), Acot3 (Q9QYR7); Rattus norvegicus Acot7 (Q64559); Rhodotorula aurantiaca
   Thiolester hydrolases (EC 3.1.2): Escherichia coli entH (P0A8Y8); Homo sapiens ACOT13 (Q9NPJ3); Mus musculus Pctp (P53808), Acot13 (Q9CQR4)
   acyl-CoA hydrolase (EC 3.1.2.20): Homo sapiens ACOT13 (Q9NPJ3)
   palmitoyl[protein] hydrolase (EC 3.1.2.22): Bos taurus PPT1 (P45478)
   Carboxylic ester hydrolases (EC 3.1.1): Penicillium brevicompactum mpaH' (A0A0B5LB55)
7. Palmitoyl-CoA + Malonyl-CoA <-> Coenzyme A + CO2 + 3-Oxooctadecanoyl-CoA
   very-long-chain 3-oxoacyl-CoA synthase (EC 2.3.1.199): Saccharomyces cerevisiae ELO1 (P39540)
8. H2O + Linoleoyl-CoA <-> Coenzyme A + Linoleate
   palmitoyl-CoA hydrolase (EC 3.1.2.2): Homo sapiens THEM5 (Q8N1Q8); Mus musculus Acot1 (O55137), Acot5 (Q6Q2Z6), Acot3 (Q9QYR7)
   acyl-CoA hydrolase (EC 3.1.2.20): Homo sapiens ACOT13 (Q9NPJ3)
9. H2O + Eicosanoyl-CoA <-> Coenzyme A + Arachidic acid
   palmitoyl-CoA hydrolase (EC 3.1.2.2): Homo sapiens ACOT7 (O00154), ACOT2 (P49753), ACOT1 (Q86TX2); Mus musculus Acot1 (O55137), Acot5 (Q6Q2Z6), Acot3 (Q9QYR7)
10. H2O + Behenoyl-CoA <-> Coenzyme A + Behenic acid
   palmitoyl-CoA hydrolase (EC 3.1.2.2): Mus musculus Acot3 (Q9QYR7)
11. H2O + Arachidonyl-CoA <-> Coenzyme A + Arachidonate
   palmitoyl-CoA hydrolase (EC 3.1.2.2): Homo sapiens THEM4 (Q5T1C6), THEM5 (Q8N1Q8); Mus musculus Acot5 (Q6Q2Z6), Acot3 (Q9QYR7)
   acyl-CoA hydrolase (EC 3.1.2.20): Homo sapiens ACOT13 (Q9NPJ3)
   Carboxylic ester hydrolases (EC 3.1.1): Penicillium brevicompactum mpaH' (A0A0B5LB55)
12. Malonyl-[acyl-carrier protein] + Hexadecanoyl-[acp] <-> CO2 + Holo-[acyl-carrier protein] + 3-Oxooctadecanoyl-[acp]
   beta-ketoacyl-acyl-carrier-protein synthase I (EC 2.3.1.41): Mycobacterium tuberculosis kasB (P9WQD7), kasA (P9WQD9)
   inhibitors (-): Thiolactomycin
13. H2O + alpha-Linolenoyl-CoA <-> Coenzyme A + alpha-Linolenate
   palmitoyl-CoA hydrolase (EC 3.1.2.2): Homo sapiens THEM5 (Q8N1Q8)
14. H2O + Oleoyl-CoA <-> Coenzyme A + Oleate
   palmitoyl-CoA hydrolase (EC 3.1.2.2): Arabidopsis thaliana ACH2 (Q8GYW7); Homo sapiens ACOT7 (O00154), ACOT2 (P49753), THEM4 (Q5T1C6), ACOT1 (Q86TX2), THEM5 (Q8N1Q8); Mus musculus Acot5 (Q6Q2Z6), Acot3 (Q9QYR7)
   acyl-CoA hydrolase (EC 3.1.2.20): Homo sapiens ACOT13 (Q9NPJ3)
   Thiolester hydrolases (EC 3.1.2): Mus musculus Acot13 (Q9CQR4)
   acetyl-CoA C-acetyltransferase (EC 2.3.1.9): Homo sapiens ACAT1 (P24752)
   palmitoyl[protein] hydrolase (EC 3.1.2.22): Bos taurus PPT1 (P45478)
   cofactors: Bovine serum albumin